Curated chemical-gene interactions, Comparative Toxicogenomics Database
Organism: Homo sapiens

Effects on cell and tissue processes:
- the compound results in decreased positive regulation of natural killer cell mediated cytotoxicity, in Killer Cells, Natural, Cells, Cultured (PMID 6694728)

Compound: 1,1,3,3-tetramethylurea (MeSH C004168)
